MNXR200418: reaction in the MetaNetX namespace

Reaction: (L-norvalyl)adenylate (MNXM1560077) + a tRNALeu (MNXM90880) = an L-norvalyl-[tRNALeu] (MNXM1563026) + AMP (MNXM728294)
Not balanced or not checked.
Compounds:
- (L-norvalyl)adenylate (MNXM1560077; metacycM:CPD-26483), C15H23N6O8P, charge 0, SMILES CCC[C@H]([NH3+])C(=O)OP(=O)([O-])OC[C@H]1O[C@@H](N2C=NC3=C(N)N=CN=C32)[C@H](O)[C@@H]1O
- a tRNALeu (MNXM90880; metacycM:LEU-tRNAs), C28H34N11O21P3*, charge -3, SMILES [*]OP(=O)([O-])OC[C@H]1O[C@@H](N2C=CC(N)=NC2=O)[C@H](O)[C@@H]1OP(=O)([O-])OC[C@H]1O[C@@H](N2C=CC(N)=NC2=O)[C@H](O)[C@@H]1OP(=O)([O-])OC[C@H]1O[C@@H](N2C=NC3=C(N)N=CN=C32)[C@H](O)[C@@H]1O
- an L-norvalyl-[tRNALeu] (MNXM1563026; metacycM:Norvalyl-tRNALeu), C33H44N12O22P3*, charge -2, SMILES [*]OP(=O)([O-])OC[C@H]1O[C@@H](N2C=CC(N)=NC2=O)[C@H](O)[C@@H]1OP(=O)([O-])OC[C@H]1O[C@@H](N2C=CC(N)=NC2=O)[C@H](O)[C@@H]1OP(=O)([O-])OC[C@H]1O[C@@H](N2C=NC3=C(N)N=CN=C32)[C@H](OC(=O)[C@@H]([NH3+])CCC)[C@@H]1O
- AMP (MNXM728294; chebi:456215), C10H12N5O7P, charge -2, SMILES NC1=NC=NC2=C1N=CN2[C@@H]1O[C@H](COP(=O)([O-])[O-])[C@@H](O)[C@H]1O

The same reaction in each source database:
- MetaCyc RXN-23950: (L-norvalyl)adenylate + a tRNALeu => an L-norvalyl-[tRNALeu] + AMP + H+
